MAPK activated protein kinase 2
Class: enzyme
Family: MAPKAPK subfamily
Genes: human MAPKAPK2; mouse Mapkapk2; rat Mapkapk2

Ligands:
1. MK2a inhibitor (inhibitor, inhibition; pKi 6.5; human; PMID 17964780)
2. PF-3644022 (inhibitor, inhibition; pKi 8.5; human; PMID 20237073)
3. PF-3644022 (inhibitor, inhibition; pIC50 8.3; human; PMID 20237073)
4. compound 16 [PMID: 17480064] (inhibitor, inhibition, selective; pIC50 8.1; human; PMID 17480064)
5. compound 16 [PMID: 18945615] (inhibitor, inhibition; pIC50 7.3; human; PMID 18945615)
6. compound 33 [PMID: 19364658] (inhibitor, inhibition; pIC50 6.4; human; PMID 19364658)
7. compound 8 [PMID: 17480064] (inhibitor, inhibition; pIC50 6.8; human; PMID 17480064)
8. gamcemetinib (inhibitor, irreversible inhibition; pIC50 6.8; human; PMID 35691544)